Reaction: L-homomethionine (MNXM1371805) + 4-methylsulfanyl-2-oxobutanoate (MNXM276) = 2-(5-methylsulfanyl)oxopentanoate (MNXM2791) + L-methionine (MNXM738804)
Mass and charge balanced.
Compounds:
- L-homomethionine (MNXM1371805; chebi:50708), C6H13NO2S, charge 0, SMILES CSCCC[C@H](N)C(=O)O
- 4-methylsulfanyl-2-oxobutanoate (MNXM276; chebi:16723), C5H7O3S, charge -1, SMILES CSCCC(=O)C(=O)[O-]
- 2-(5-methylsulfanyl)oxopentanoate (MNXM2791; chebi:58815), C6H9O3S, charge -1, SMILES CSCCCC(=O)C(=O)[O-]
- L-methionine (MNXM738804; chebi:57844), C5H11NO2S, charge 0, SMILES CSCC[C@H]([NH3+])C(=O)[O-]

The same reaction in each source database:
- ModelSEED: L-Methionine + 2-Oxo-5-methylthiopentanoic acid = 4-methylthio 2-oxobutyrate + Homomethionine

Names: RXN-2205.d.araexp.CPD-479_MET; RXN-2205.c.riceexp.CPD-479_MET
EC numbers: 2.6.1.-
Source identifiers: ModelSEED rxn37767, ModelSEED rxn38839
MetaNetX MNXR182465
